hsa-miR-3150b-3p
Homo sapiens, miRTarBase

Content: experimentally tested microRNA to target interactions; genes are those of the organism named

Weak evidence from HITS-CLIP, PMID 19536157 (2):
CBLB, NPVF

Weak evidence from HITS-CLIP, PMID 23313552 (5):
- SLCO3A1 (solute carrier organic anion transporter family member 3A1)
- FLOT2 (flotillin 2)
- ALG14 (ALG14 UDP-N-acetylglucosaminyltransferase subunit)
- ZBTB44 (zinc finger and BTB domain containing 44)
- NDEL1 (nudE neurodevelopment protein 1 like 1)

Weak evidence from HITS-CLIP, PMID 23824327 (5):
- CHCHD5 (coiled-coil-helix-coiled-coil-helix domain containing 5)
- CACNA1B (calcium voltage-gated channel subunit alpha1 B)
- FAM53C (family with sequence similarity 53 member C)
- EZH2 (enhancer of zeste 2 polycomb repressive complex 2 subunit)
- HMGCS1 (3-hydroxy-3-methylglutaryl-CoA synthase 1)

Weak evidence from HITS-CLIP, PMID 27418678 (4):
EIF5A2 H4C3 PLSCR1 TRMT10C

Weak evidence from PAR-CLIP, PMID 20371350 (19):
EIF1 CKAP2L CRMP1 TUBB2A TRIM67 TMEM184A HES6 CELSR2 RPP25 ZNF85 CPNE2 METTL21A PRELP RPH3A CPE CDC50B ASTN2 PIGP TMBIM4

Weak evidence from PAR-CLIP, PMID 21572407 (2):
- PPP1R3B (protein phosphatase 1 regulatory subunit 3B)
- RAD18 (RAD18 E3 ubiquitin protein ligase)

Weak evidence from PAR-CLIP, PMID 22012620 (6):
- TRIM71 (tripartite motif containing 71)
- TMEM86A (transmembrane protein 86A)
- IL17REL (interleukin 17 receptor E like)
- SLC8A1 (solute carrier family 8 member A1)
- EDA2R (ectodysplasin A2 receptor)
- CELF1 (CUGBP Elav-like family member 1)

Weak evidence from PAR-CLIP, PMID 22100165 (9):
APBB2 EMX1 LUC7L3 SH3TC2 PGRMC2 IHH TMEM50A CTIF CAMK2N1

Weak evidence from PAR-CLIP, PMID 23446348 (4):
CDK2, FKBP1A, PSD3, ZNF783

Weak evidence from PAR-CLIP, PMID 23592263 (122):
ADD2, AFF2, AMER1, ARHGAP31, ARHGEF2, ARID1A, ARL6IP1, ATXN7L3, BACC1, BASP1, BBC3, BCL2L1, BDNF-AS, BSCL2, BTG2, C1orf226, C1RL, CASKIN1, CCL11, CDC42SE1, CDKN1A, CHAC1, CYP2W1, DNM2, EEF1A1,
EN2, FASTK, FOSL1, GATA6, GFRAL, GLI4, GNAI2, GPRC5A, GXYLT2, HAP1, HMGB3, HOXB5, HOXC13, IDH3A, IGFBP5, IL38, ILRUN, IRAG1, KBTBD3, KCND1, KLF16, LCE1A, LRRC20, MAPK1, MAZ,
MBD6, MCRIP1, METTL6, MIGA2, MLXIP, MYO1C, NCBP3, NFIC, NLRP2, NPTXR, NXN, PABPC1L2A, PABPC1L2B, PEDS1, PEDS1-UBE2V1, PEG10, PHF12, POU2F1, PROSER2, PRRC2B, PTGR3, PTPN14, RAB2A, RAD50, RBM8A,
RNF157, RUSF1, SACK1H, SAMD10, SBK1, SDC2, SEPTIN6, SH3RF1, SLC26A9, SLC29A2, SLC35H1, SLC38A4, SLC39A9, SLC4A2, SLC7A1, SLITRK5, SPATA6, SPOPL, STX6, SUGT1, SURF6, SYT7, TEX261, TIGD5, TLE3,
TNPO2, TNRC6B, TRIR, TSC22D1, UBE2V1, UBN2, UNC119B, UNC5B, USB1, VWA1, WFIKKN2, WIZ, WNT7B, XPOT, XRCC3, ZBTB45, ZFP91, ZMAT5, ZNF212, ZNF444, ZNF70, ZNF710

Weak evidence from PAR-CLIP, PMID 23708386 (1):
UCP2

Weak evidence from PAR-CLIP, PMID 24398324 (6):
- ZNF561 (zinc finger protein 561)
- TERB2 (telomere repeat binding bouquet formation protein 2)
- REXO1 (RNA exonuclease 1 homolog)
- NCOA3 (nuclear receptor coactivator 3)
- SRCAP (Snf2 related CREBBP activator protein)
- IKBKG (inhibitor of nuclear factor kappa B kinase regulatory subunit gamma)

Weak evidence from PAR-CLIP, PMID 26701625 (42):
PDLIM5, PLK1, LNPEP, RALBP1, ATXN1L, WDTC1, LMNB2, CBL, RHBDF2, COL1A1, S100A16, AP2M1, KRT80, NLGN2, CCNB1IP1, MEPCE, SF1, TSKU, YWHAZ, GPR107, PTPN1, MPP2, PFKFB3, PLD3, ELF3,
GATA2, SEC16A, EIF4G1, EPB41L1, ING4, PABPN1, RPL13A, NHERF1, FZD7, NAA40, NCS1, QSOX1, CAMTA2, NDRG1, TGFBR3L, KDM2A, KANK2

Weak evidence from PAR-CLIP, PMID 27292025 (3):
- ERGIC1 (endoplasmic reticulum-golgi intermediate compartment 1)
- MICAL2 (microtubule associated monooxygenase, calponin and LIM domain containing 2)
- POGLUT3 (protein O-glucosyltransferase 3)
